ING1 (Homo sapiens): relations recorded in Comparative Toxicogenomics Database
This database curates links between chemicals and genes. Its gene-to-gene pairs are inferred by rule, often only because both genes are linked to the same chemical, so the cited papers may not show a direct effect.

ING1 has its state changed by AQP7 [PMID 11972053, 32406909]; AQP9 [PMID 11972053, 19341753, 32406909]; AS3MT [PMID 28537708, 32406909]; CTSL [PMID 23968587, 32406909]; GSTO1 [PMID 16930657, 32406909]; PNP [PMID 12928150, 19248796, 32406909]; SLCO1B1 [PMID 16479312, 32406909].
ING1 is affected by 5-aza-2'-deoxycytidine [PMID 17488656, 23300844]; N(alpha)-methyl-L-tryptophan [PMID 31054353]; Zinc deficiency [PMID 18593933]; all-trans-retinoic acid [PMID 20530235, 33167477]; arsenite(3-) [PMID 32406909]; avobenzone [PMID 31016361]; cisplatin [PMID 23300844, 27392435]; copper(II) sulfate [PMID 19549813]; crocidolite asbestos [PMID 18687144]; diethylstilbestrol [PMID 36621641]; ketoconazole [PMID 36621641]; methylmercury chloride [PMID 28001369]; paracetamol [PMID 21420995, 33387578]; sunitinib [PMID 31533062]; tert-butyl hydroperoxide [PMID 15336504]; trichostatin A [PMID 28542535]; urethane [PMID 28818685].
ING1 is in a complex with G3BP1.